(3S)-linalool biosynthesis (MetaCyc pathway; reactions matched in BKMS-react)

1. dimethylallyl diphosphate + isopentenyl diphosphate = diphosphate + geranyl diphosphate
   enzyme: dimethylallyltranstransferase (EC 2.5.1.1) [Homo sapiens FDPS, GGPS1; Mus musculus Fdps, Ggps1; Saccharomyces cerevisiae S288C ERG20, BTS1; Arabidopsis thaliana FPS1, FPS2, GGPPS1, GGPPS2, GGPP3, GGPP4, GGPP6, At2g18620, At3g14510, GGPPS9, At3g20160, At3g29430]; (2E,6E)-farnesyl diphosphate synthase (EC 2.5.1.10) [Homo sapiens FDPS, GGPS1; Mus musculus Fdps, Ggps1; Saccharomyces cerevisiae S288C ERG20, BTS1; Escherichia coli K-12 ispA; Arabidopsis thaliana FPS1, FPS2, GGPPS1, GGPPS2, GGPP3, GGPP4, GGPP6, At2g18620, At3g14510, GGPPS9, At3g20160, At3g29430; Bacillus subtilis subsp. subtilis str. 168 ispA]; geranylgeranyl diphosphate synthase (EC 2.5.1.29) [Homo sapiens GGPS1; Mus musculus Ggps1; Saccharomyces cerevisiae S288C BTS1; Arabidopsis thaliana GGPPS1, GGPPS2, GGPP3, GGPP4, GGPP6, At2g18620, At3g14510, GGPPS9, At3g20160, At3g29430, At3g32040, SPS1]; chrysanthemyl diphosphate synthase (EC 2.5.1.67); lavandulyl diphosphate synthase (EC 2.5.1.69)
   note: natural substrates
   ids: KEGG R01658; MetaCyc GPPSYN-RXN; SABIO-RK 1793; BRENDA BR47563
2. geranyl diphosphate + H2O = (3S)-linalool + diphosphate
   enzyme: S-linalool synthase (EC 4.2.3.25) [Arabidopsis thaliana TPS14]; (3S,6E)-nerolidol synthase (EC 4.2.3.48)
   note: natural substrates
   ids: KEGG R07631; MetaCyc 4.2.3.25-RXN; SABIO-RK 14621; BRENDA BR48697
Gene names in square brackets are Swiss-Prot proteins with that EC number.